# propanoate:CoA ligase (ADP-forming)
KEGG reaction R00920

[Equation]
ATP + Propanoate + CoA <=> ADP + Orthophosphate + Propanoyl-CoA

[Compounds]
* ATP (C00002, C10H16N5O13P3)
* ADP (C00008, C10H15N5O10P2)
* Orthophosphate (C00009, H3PO4)
* CoA (C00010, C21H36N7O16P3S)
* Propanoyl-CoA (C00100, C24H40N7O17P3S)
* Propanoate (C00163, C3H6O2)

[Substrate-product pairs]
* ATP / ADP (RC00002)
* CoA / Propanoyl-CoA (RC00004)
* Propanoyl-CoA / Propanoate (RC00014)

[Pathways]
* Propanoate metabolism (map00640)
* Metabolic pathways (map01100)

[Enzymes]
* acetate---CoA ligase (ADP-forming) (EC 6.2.1.13)

[Orthologs]
* acetate---CoA ligase (ADP-forming) subunit alpha (acdA, K01905)
* acetate---CoA ligase (ADP-forming) subunit beta (acdB, K22224)
* acetate---CoA ligase (ADP-forming) (acdAB, K24012)

[Cross-references]
* RHEA: 29846
